SCAF4 (SR-related CTD-associated factor 4)
Signalling relations curated in SPIKE. Organism: Homo sapiens.

Interacts with: WBP4 [PMID 16055720]